OptFlux repository model iMF721: superoxide radicals degradation
Organism: an organism that the file does not name
1 reaction and 1 gene.
The model file names no subsystems; reactions are grouped by the subsystem or pathway that their identifiers have in BiGG, VMH, KEGG or MetaCyc, so a group may be only a fragment of its pathway.

1. Superoxide:superoxide oxidoreductase, EC 1.15.1.1
   2 O2- ⇌ O2 + H2O2  (cytosol)
   Genes: PSHAa1215